A KEGG ortholog group

[Pathways]
Toll and Imd signaling pathway (map04624)

This ortholog is peptidoglycan recognition protein LD.
KEGG ortholog K24093
Symbol: PGRP-LD

[Genes in model organisms]
Drosophila melanogaster (fruit fly): PGRP-LD

[Cross-references]
GO: 0042834

[References]
Werner T et al. A family of peptidoglycan recognition proteins in the fruit fly Drosophila melanogaster. Proc Natl Acad Sci U S A 97:13772-7 (2000) PMID:11106397
